ilk (ZFIN:ZDB-GENE-040426-1435)
Organism: Danio rerio
Type: Gene Ontology causal activity model

Annotated activities:
- ilk acts causally upstream of or within protein phosphorylation [PMID 16921028]
- ilk acts causally upstream of or within cardiac muscle cell development [PMID 17646580]
- ilk acts causally upstream of or within heart contraction [PMID 21670146]
- ilk acts causally upstream of or within muscle attachment [PMID 18436206]
- ilk acts causally upstream of or within cardiac ventricle formation [PMID 17646580]
- ilk acts causally upstream of or within regulation of heart contraction [PMID 16921028]
- ilk acts causally upstream of or within endothelial cell development [PMID 17646580]
- ilk acts causally upstream of or within cell-matrix adhesion [PMID 18436206]
- ilk acts causally upstream of or within heart development [PMID 25355883]
- ilk acts causally upstream of or within blood vessel development [PMID 15340074]
- ilk acts causally upstream of or within tendon development [PMID 24941943]
- ilk has protein kinase activity [PMID 16921028]
Other statements:
- ilk (located in Z disc) [PMID 21670146]
- ilk (located in cytoplasm) [PMID 18436206]
- ilk (located in sarcolemma) [PMID 16921028]